# ADRBK1 (G protein-coupled receptor kinase 2)

Organism: Homo sapiens
Source: PhosphoSitePlus kinase-substrate dataset
Notation: residue and position, then seven residues on each side, with modifiable residues in lower case

Substrates (3):
- ADRB2 (adrenoceptor beta 2): S355 KAyGNGyssNGNtGE (in vivo and in vitro, cow kinase); S356 AyGNGyssNGNtGEQ (in vivo and in vitro, cow kinase)
- PDGFRB (platelet derived growth factor receptor beta): S1104 PRAEAEDsFL_____ (in vivo, cow kinase)
- MC4R (melanocortin 4 receptor): S329 LGGLCDLssRY____ (in vivo, cow kinase); S330 GGLCDLssRY_____ (in vivo, cow kinase)
